# Respiratory chain complex I (gamma subunit) mitochondrial

Organism: Homo sapiens

## Subunits
NADH-ubiquinone oxidoreductase chain 1 (MT-ND1, UniProt P03886), EC 1.6.5.3. Core subunit of the mitochondrial membrane respiratory chain NADH dehydrogenase (Complex I) that is believed to belong to the minimal assembly required for catalysis. Complex I functions in the transfer of electrons from NADH to the respiratory chain. The immediate electron acceptor for the enzyme is believed to be ubiquinone (By similarity).
NADH-ubiquinone oxidoreductase chain 2 (MT-ND2, UniProt P03891), EC 1.6.5.3. Core subunit of the mitochondrial membrane respiratory chain NADH dehydrogenase (Complex I) that is believed to belong to the minimal assembly required for catalysis. Complex I functions in the transfer of electrons from NADH to the respiratory chain. The immediate electron acceptor for the enzyme is believed to be ubiquinone (By similarity).
NADH-ubiquinone oxidoreductase chain 3 (MT-ND3, UniProt P03897), EC 1.6.5.3. Core subunit of the mitochondrial membrane respiratory chain NADH dehydrogenase (Complex I) that is believed to belong to the minimal assembly required for catalysis. Complex I functions in the transfer of electrons from NADH to the respiratory chain. The immediate electron acceptor for the enzyme is believed to be ubiquinone (By similarity).
NADH-ubiquinone oxidoreductase chain 4L (MT-ND4L, UniProt P03901), EC 1.6.5.3. Core subunit of the mitochondrial membrane respiratory chain NADH dehydrogenase (Complex I) that is believed to belong to the minimal assembly required for catalysis. Complex I functions in the transfer of electrons from NADH to the respiratory chain. The immediate electron acceptor for the enzyme is believed to be ubiquinone (By similarity).
NADH-ubiquinone oxidoreductase chain 6 (MT-ND6, UniProt P03923), EC 1.6.5.3. Core subunit of the mitochondrial membrane respiratory chain NADH dehydrogenase (Complex I) that is believed to belong to the minimal assembly required for catalysis. Complex I functions in the transfer of electrons from NADH to the respiratory chain. The immediate electron acceptor for the enzyme is believed to be ubiquinone (By similarity).
NADH dehydrogenase [ubiquinone] 1 alpha subcomplex subunit 1 (NDUFA1, UniProt O15239). Accessory subunit of the mitochondrial membrane respiratory chain NADH dehydrogenase (Complex I), that is believed not to be involved in catalysis. Complex I functions in the transfer of electrons from NADH to the respiratory chain. The immediate electron acceptor for the enzyme is believed to be ubiquinone
NADH dehydrogenase [ubiquinone] 1 alpha subcomplex subunit 10, mitochondrial (NDUFA10, UniProt O95299). Accessory subunit of the mitochondrial membrane respiratory chain NADH dehydrogenase (Complex I), that is believed not to be involved in catalysis. Complex I functions in the transfer of electrons from NADH to the respiratory chain. The immediate electron acceptor for the enzyme is believed to be ubiquinone
NADH dehydrogenase [ubiquinone] 1 alpha subcomplex subunit 3 (NDUFA3, UniProt O95167). Accessory subunit of the mitochondrial membrane respiratory chain NADH dehydrogenase (Complex I), that is believed not to be involved in catalysis. Complex I functions in the transfer of electrons from NADH to the respiratory chain. The immediate electron acceptor for the enzyme is believed to be ubiquinone
NADH dehydrogenase [ubiquinone] 1 alpha subcomplex subunit 6 (NDUFA6, UniProt P56556). Accessory subunit of the mitochondrial membrane respiratory chain NADH dehydrogenase (Complex I), that is believed to be not involved in catalysis. Complex I functions in the transfer of electrons from NADH to the respiratory chain. The immediate electron acceptor for the enzyme is believed to be ubiquinone
NADH dehydrogenase [ubiquinone] 1 alpha subcomplex subunit 8 (NDUFA8, UniProt P51970). Accessory subunit of the mitochondrial membrane respiratory chain NADH dehydrogenase (Complex I), that is believed not to be involved in catalysis. Complex I functions in the transfer of electrons from NADH to the respiratory chain. The immediate electron acceptor for the enzyme is believed to be ubiquinone
NADH dehydrogenase [ubiquinone] 1 alpha subcomplex subunit 9, mitochondrial (NDUFA9, UniProt Q16795). Accessory subunit of the mitochondrial membrane respiratory chain NADH dehydrogenase (Complex I), that is believed not to be involved in catalysis. Complex I functions in the transfer of electrons from NADH to the respiratory chain. The immediate electron acceptor for the enzyme is believed to be ubiquinone
NADH dehydrogenase [ubiquinone] 1 subunit C1, mitochondrial (NDUFC1, UniProt O43677). Accessory subunit of the mitochondrial membrane respiratory chain NADH dehydrogenase (Complex I), that is believed not to be involved in catalysis. Complex I functions in the transfer of electrons from NADH to the respiratory chain. The immediate electron acceptor for the enzyme is believed to be ubiquinone
NADH dehydrogenase [ubiquinone] iron-sulfur protein 5 (NDUFS5, UniProt O43920). Accessory subunit of the mitochondrial membrane respiratory chain NADH dehydrogenase (Complex I), that is believed not to be involved in catalysis. Complex I functions in the transfer of electrons from NADH to the respiratory chain. The immediate electron acceptor for the enzyme is believed to be ubiquinone